Organism: Salmonella choleraesuis (strain SC-B67)

Sub-pathway: dUMP from dCTP (dUTP route)
Step 1 of 2: dCTP deaminase, gene dcd (SCH_2123), UniProt Q57MN2, EC 3.5.4.13
  dCTP + H2O + H(+) = dUTP + NH4(+) [RHEA:22680]
  Function: Catalyzes the deamination of dCTP to dUTP.
  Evidence for the pathway: by sequence model
Step 2 of 2: Deoxyuridine 5'-triphosphate nucleotidohydrolase, gene dut (SCH_3654), UniProt Q57IA2, EC 3.6.1.23
  dUTP + H2O = dUMP + diphosphate + H(+) [RHEA:10248]
  Cofactors: Mg(2+)
  Evidence for the pathway: by sequence model

Pathway: dUMP biosynthesis (pyrimidine metabolism) in Salmonella choleraesuis (strain SC-B67).
